# The Soft-Matter Nanotube (SMNT) Family (TC 1.D.116)

Transporter Classification Database family. Class 1: Channels/Pores; subclass 1.D: Non-Ribosomally Synthesized Channels.

The Soft-Matter Nanotube (SMNT) Family Self-assembled organic nanotubes made of single or multiple molecular components can be classified into soft-matter nanotubes (SMNTs) by contrast with hard-matter nanotubes, such as carbon and other inorganic nanotubes (Shimizu et al. 2020). Diverse self-assembly processes and elaborate template procedures using rationally designed organic molecules have produced suitable tubular architectures with definite dimensions, structural complexity, and hierarchy for expected functions and applications. Shimizu et al. 2020 comprehensively discussed every function and possible applications of a wide range of SMNTs as bulk materials or single components. They reviewed highlights and valuable contributions mainly from 2010 to 2020. Fifteen different families of SMNTs are discussed from the viewpoints of chemical, physical, biological, and medical applications, as well as action fields (e.g., interior, wall, exterior, whole structure, and ensemble of nanotubes). Chemical applications of the SMNTs are associated with encapsulating materials and sensors. SMNTs also behave, while sometimes undergoing morphological transformation, as a catalyst, template, liquid crystal, hydro-/organogel, superhydrophobic surface, and micron size engine. Physical functions pertain to ferro-/piezoelectricity and energy migration/storage, leading to the applications to electrodes or supercapacitors, and mechanical reinforcement. Biological functions involve artificial chaperone, transmembrane transport, nanochannels, and channel reactors. Finally, medical functions range from drug delivery to nonviral gene transfer vector function and virus traps.